Selenocompound metabolism (pathway)

ModelSEED model template for Gram-negative bacteria, version 7. Each reaction is followed by the functional roles that bring it into a model.

H2O + ATP + Selenide => Phosphate + AMP + 2 H+ + Selenophosphate (rxn02569; conditional)
  requires: Selenide,water dikinase (EC 2.7.9.3)
H2O + Selenomethionine <=> NH3 + 2-Oxobutyrate + Methaneselenol (rxn03263; conditional)
S-Adenosyl-L-methionine + Selenomethionine <=> S-Adenosyl-homocysteine + Se-Methylselenomethionine (rxn03265; conditional)
ATP + Selenate => PPi + H+ + Adenylylselenate (rxn03373; conditional)
Selenocysteine + O-Succinylhomoserine <=> Succinate + H+ + Selenocystathionine (rxn03383; conditional)
H2O + Selenocystathionine <=> NH3 + Pyruvate + Selenohomocysteine (rxn03379; conditional)
Selenocysteine + O-Phosphorylhomoserine => Phosphate + H+ + Selenocystathionine (rxn06820; conditional)
S-Adenosyl-L-methionine + Selenocysteine <=> S-Adenosyl-homocysteine + H+ + Se-Methylselenocysteine (rxn11633; conditional)